Possible Mus musculus genes, matched automatically to the figure's text: Ugt1a1, oh, Ugt1a5, Ugt1a9, Ugt1a8, Ugt2a1, Ugt2a2, Ugt1a10, Ugt2a3, Ugt3a2, Ugt3a1

Caption: a Endogenous metabolites, carcinogens and drugs are conjugated to glucuronic acid (GlcA) taken from the preferential co-substrate UDP-GlcA by membrane-bound UDP-glucuronosyltransferase (UGT) enzymes. The glucuronidation reaction generally takes place in the lumen of the endoplasmic reticulum (ER), and requires active transport of cytosolic UDP-GlcA to the ER. b Four UGT families (UGT1, UGT2, UGT3 and UGT8) encode the 22 enzymes and alternative isoforms (≥180) that regulate the glucuronidation pathway in humans. UGTs are found in most organs, generally anchored to the luminal side of the ER. Some UGTs may also reside in the perinuclear membrane (not illustrated). The liver expresses the widest array of UGTs. Enzymes of the UGT3 and UGT8 families use the co-substrates UDP-glucose, UDP-xylose, UDP-galactose and UDP-N-acetylglucosamine rather than UDP-GlcA to catalyse the glycosylation of endogenous metabolites (see Box ). c Examples of endogenous metabolites and anti-cancer agents targeted by UGTs. Hydroxyl, amine, and sulfhydryl are the main functional groups targeted by UGT enzymes. Each UGT is specialised in the conjugation of a specific set of substrates.
Paper: Emerging roles for UDP-glucuronosyltransferases in drug resistance and cancer progression. Eric P. Allain, et al. Br J Cancer. 2020 Apr 28;122(9):1277-1287. PMC7188667, F1
Pathway figure: Emerging roles for UDP-glucuronosyltransferases in drug resistance and cancer progression
